Ganab (MGI:MGI:1097667)
Organism: Mus musculus
Type: Gene Ontology causal activity model

Annotated activities:
- Ganab has glucosidase activity [PMID 9148925]
- Ganab acts causally upstream of or within N-glycan processing [PMID 9148925]
- Ganab has protein binding; input Ptprc [PMID 9148925]
Other statements:
- Ganab (located in endoplasmic reticulum) [PMID 9148925]
- Ganab (part of glucosidase II complex) [PMID 9148925]